1-Methyl-3-isobutylxanthine (part 5 of 34)
Homo sapiens, Comparative Toxicogenomics Database, MeSH D015056

- [INS protein co-treated with Dexamethasone co-treated with 1-Methyl-3-isobutylxanthine co-treated with Indomethacin co-treated with bisphenol A] results in increased expression of C1ORF54 mRNA (PMID 28628672)
- [INS protein co-treated with Dexamethasone co-treated with 1-Methyl-3-isobutylxanthine co-treated with Indomethacin co-treated with bisphenol F] results in increased expression of C1ORF54 mRNA (PMID 28628672)
- [INS protein co-treated with Dexamethasone co-treated with 1-Methyl-3-isobutylxanthine co-treated with Indomethacin co-treated with bisphenol A] results in increased expression of C1QTNF1 mRNA (PMID 28628672)
- [INS protein co-treated with Dexamethasone co-treated with 1-Methyl-3-isobutylxanthine co-treated with Indomethacin co-treated with bisphenol F] results in increased expression of C1QTNF1 mRNA (PMID 28628672)
- [INS protein co-treated with Dexamethasone co-treated with 1-Methyl-3-isobutylxanthine co-treated with Indomethacin co-treated with bisphenol F] results in increased expression of C1QTNF5 mRNA (PMID 28628672)
- [INS protein co-treated with Dexamethasone co-treated with 1-Methyl-3-isobutylxanthine co-treated with Indomethacin co-treated with bisphenol A] results in increased expression of C1QTNF6 mRNA (PMID 28628672)
- [INS protein co-treated with Dexamethasone co-treated with 1-Methyl-3-isobutylxanthine co-treated with Indomethacin co-treated with bisphenol A] results in increased expression of C1R mRNA (PMID 28628672)
- [INS protein co-treated with Dexamethasone co-treated with 1-Methyl-3-isobutylxanthine co-treated with Indomethacin co-treated with bisphenol F] results in increased expression of C1R mRNA (PMID 28628672)
- [INS protein co-treated with Dexamethasone co-treated with 1-Methyl-3-isobutylxanthine co-treated with Indomethacin co-treated with bisphenol A] results in increased expression of C1S mRNA (PMID 28628672)
- [INS protein co-treated with Dexamethasone co-treated with 1-Methyl-3-isobutylxanthine co-treated with Indomethacin co-treated with bisphenol F] results in increased expression of C1S mRNA (PMID 28628672)
- [INS protein co-treated with Dexamethasone co-treated with 1-Methyl-3-isobutylxanthine co-treated with Indomethacin co-treated with bisphenol A] results in increased expression of C22ORF39 mRNA (PMID 28628672)
- [INS protein co-treated with Dexamethasone co-treated with 1-Methyl-3-isobutylxanthine co-treated with Indomethacin co-treated with bisphenol F] results in decreased expression of C2CD2 mRNA (PMID 28628672)
- [INS protein co-treated with Dexamethasone co-treated with 1-Methyl-3-isobutylxanthine co-treated with Indomethacin co-treated with bisphenol A] results in increased expression of C2ORF68 mRNA (PMID 28628672)
- [INS protein co-treated with Dexamethasone co-treated with 1-Methyl-3-isobutylxanthine co-treated with Indomethacin co-treated with bisphenol S] results in increased expression of C2ORF76 mRNA (PMID 28628672)
- [INS protein co-treated with Dexamethasone co-treated with 1-Methyl-3-isobutylxanthine co-treated with Indomethacin co-treated with bisphenol S] results in increased expression of C3ORF38 mRNA (PMID 28628672)
- [INS protein co-treated with Dexamethasone co-treated with 1-Methyl-3-isobutylxanthine co-treated with Indomethacin co-treated with bisphenol A] results in increased expression of C5 mRNA (PMID 28628672)
- [INS protein co-treated with Dexamethasone co-treated with 1-Methyl-3-isobutylxanthine co-treated with Indomethacin co-treated with bisphenol F] results in increased expression of C5ORF15 mRNA (PMID 28628672)
- [INS protein co-treated with Dexamethasone co-treated with 1-Methyl-3-isobutylxanthine co-treated with Indomethacin co-treated with bisphenol A] results in decreased expression of C6 mRNA (PMID 28628672)
- [INS protein co-treated with Dexamethasone co-treated with 1-Methyl-3-isobutylxanthine co-treated with Indomethacin co-treated with bisphenol F] results in decreased expression of C6 mRNA (PMID 28628672)
- [INS protein co-treated with Dexamethasone co-treated with 1-Methyl-3-isobutylxanthine co-treated with Indomethacin] results in increased expression of C6 mRNA (PMID 28628672)
- [INS protein co-treated with Dexamethasone co-treated with 1-Methyl-3-isobutylxanthine co-treated with Indomethacin] results in decreased expression of C6ORF132 mRNA (PMID 28628672)
- [INS protein co-treated with Dexamethasone co-treated with 1-Methyl-3-isobutylxanthine co-treated with Indomethacin co-treated with bisphenol A] results in increased expression of C6ORF136 mRNA (PMID 28628672)
- [INS protein co-treated with Dexamethasone co-treated with 1-Methyl-3-isobutylxanthine co-treated with Indomethacin co-treated with bisphenol F] results in increased expression of C6ORF47 mRNA (PMID 28628672)
- [INS protein co-treated with Dexamethasone co-treated with 1-Methyl-3-isobutylxanthine co-treated with Indomethacin co-treated with bisphenol A] results in increased expression of C6ORF89 mRNA (PMID 28628672)
- [INS protein co-treated with Dexamethasone co-treated with 1-Methyl-3-isobutylxanthine co-treated with Indomethacin co-treated with bisphenol A] results in increased expression of C8ORF34 mRNA (PMID 28628672)
- [INS protein co-treated with Dexamethasone co-treated with 1-Methyl-3-isobutylxanthine co-treated with Indomethacin co-treated with bisphenol S] results in decreased expression of C8ORF44 mRNA (PMID 28628672)
- [INS protein co-treated with Dexamethasone co-treated with 1-Methyl-3-isobutylxanthine co-treated with Indomethacin co-treated with bisphenol S] results in decreased expression of C9ORF50 mRNA (PMID 28628672)
- [INS protein co-treated with Dexamethasone co-treated with 1-Methyl-3-isobutylxanthine co-treated with Indomethacin co-treated with bisphenol A] results in decreased expression of C9ORF85 mRNA (PMID 28628672)
- [INS protein co-treated with Dexamethasone co-treated with 1-Methyl-3-isobutylxanthine co-treated with Indomethacin co-treated with bisphenol A] results in decreased expression of CA12 mRNA (PMID 28628672)
- [INS protein co-treated with Dexamethasone co-treated with 1-Methyl-3-isobutylxanthine co-treated with Indomethacin co-treated with bisphenol A] results in decreased expression of CA2 mRNA (PMID 28628672)
- [INS protein co-treated with Dexamethasone co-treated with 1-Methyl-3-isobutylxanthine co-treated with Indomethacin co-treated with bisphenol F] results in decreased expression of CA2 mRNA (PMID 28628672)
- [INS protein co-treated with Dexamethasone co-treated with 1-Methyl-3-isobutylxanthine co-treated with Indomethacin co-treated with bisphenol S] results in decreased expression of CA2 mRNA (PMID 28628672)
- [INS protein co-treated with Dexamethasone co-treated with 1-Methyl-3-isobutylxanthine co-treated with Indomethacin co-treated with bisphenol A] results in decreased expression of CABLES1 mRNA (PMID 28628672)
- [INS protein co-treated with Dexamethasone co-treated with 1-Methyl-3-isobutylxanthine co-treated with Indomethacin co-treated with bisphenol F] results in decreased expression of CABP4 mRNA (PMID 28628672)
- [INS protein co-treated with Dexamethasone co-treated with 1-Methyl-3-isobutylxanthine co-treated with Indomethacin co-treated with bisphenol A] results in increased expression of CACNA2D4 mRNA (PMID 28628672)
- [INS protein co-treated with Dexamethasone co-treated with 1-Methyl-3-isobutylxanthine co-treated with Indomethacin co-treated with bisphenol F] results in decreased expression of CACNB3 mRNA (PMID 28628672)
- [INS protein co-treated with Dexamethasone co-treated with 1-Methyl-3-isobutylxanthine co-treated with Indomethacin co-treated with bisphenol F] results in decreased expression of CAD mRNA (PMID 28628672)
- [INS protein co-treated with Dexamethasone co-treated with 1-Methyl-3-isobutylxanthine co-treated with Indomethacin co-treated with bisphenol A] results in decreased expression of CALB2 mRNA (PMID 28628672)
- [INS protein co-treated with Dexamethasone co-treated with 1-Methyl-3-isobutylxanthine co-treated with Indomethacin co-treated with bisphenol F] results in decreased expression of CALB2 mRNA (PMID 28628672)
- [INS protein co-treated with Dexamethasone co-treated with 1-Methyl-3-isobutylxanthine co-treated with Indomethacin co-treated with bisphenol A] results in increased expression of CALHM5 mRNA (PMID 28628672)
- [INS protein co-treated with Dexamethasone co-treated with 1-Methyl-3-isobutylxanthine co-treated with Indomethacin co-treated with bisphenol A] results in decreased expression of CALML4 mRNA (PMID 28628672)
- [INS protein co-treated with Dexamethasone co-treated with 1-Methyl-3-isobutylxanthine co-treated with Indomethacin co-treated with bisphenol F] results in decreased expression of CALML4 mRNA (PMID 28628672)
- [INS protein co-treated with Dexamethasone co-treated with 1-Methyl-3-isobutylxanthine co-treated with Indomethacin co-treated with bisphenol A] results in decreased expression of CAMK2D mRNA (PMID 28628672)
- [INS protein co-treated with Dexamethasone co-treated with 1-Methyl-3-isobutylxanthine co-treated with Indomethacin co-treated with bisphenol F] results in increased expression of CAMSAP1 mRNA (PMID 28628672)
- [INS protein co-treated with Dexamethasone co-treated with 1-Methyl-3-isobutylxanthine co-treated with Indomethacin co-treated with bisphenol F] results in increased expression of CAMSAP2 mRNA (PMID 28628672)
- [INS protein co-treated with Dexamethasone co-treated with 1-Methyl-3-isobutylxanthine co-treated with Indomethacin co-treated with bisphenol A] results in increased expression of CANT1 mRNA (PMID 28628672)
- [INS protein co-treated with Dexamethasone co-treated with 1-Methyl-3-isobutylxanthine co-treated with Indomethacin co-treated with bisphenol F] results in decreased expression of CAP1P1 mRNA (PMID 28628672)
- [INS protein co-treated with Dexamethasone co-treated with 1-Methyl-3-isobutylxanthine co-treated with Indomethacin co-treated with bisphenol F] affects the expression of CAPN1 mRNA (PMID 28628672)
- [INS protein co-treated with Dexamethasone co-treated with 1-Methyl-3-isobutylxanthine co-treated with Indomethacin co-treated with bisphenol A] results in decreased expression of CAPN2 mRNA (PMID 28628672)
- [INS protein co-treated with Dexamethasone co-treated with 1-Methyl-3-isobutylxanthine co-treated with Indomethacin co-treated with bisphenol S] results in decreased expression of CAPN3 mRNA (PMID 28628672)
- [INS protein co-treated with Dexamethasone co-treated with 1-Methyl-3-isobutylxanthine co-treated with Indomethacin co-treated with bisphenol F] results in increased expression of CAPNS1 mRNA (PMID 28628672)
- [INS protein co-treated with Dexamethasone co-treated with 1-Methyl-3-isobutylxanthine co-treated with Indomethacin co-treated with bisphenol F] results in increased expression of CAPNS2 mRNA (PMID 28628672)
- [INS protein co-treated with Dexamethasone co-treated with 1-Methyl-3-isobutylxanthine co-treated with Indomethacin co-treated with bisphenol A] results in decreased expression of CAPRIN2 mRNA (PMID 28628672)
- [INS protein co-treated with Dexamethasone co-treated with 1-Methyl-3-isobutylxanthine co-treated with Indomethacin co-treated with bisphenol F] results in decreased expression of CAPRIN2 mRNA (PMID 28628672)
- [INS protein co-treated with Dexamethasone co-treated with 1-Methyl-3-isobutylxanthine co-treated with Indomethacin co-treated with bisphenol A] results in increased expression of CAPS2 mRNA (PMID 28628672)
- [INS protein co-treated with Dexamethasone co-treated with 1-Methyl-3-isobutylxanthine co-treated with Indomethacin] results in decreased expression of CARD10 mRNA (PMID 28628672)
- [INS protein co-treated with Dexamethasone co-treated with 1-Methyl-3-isobutylxanthine co-treated with Indomethacin co-treated with bisphenol A] results in increased expression of CARD6 mRNA (PMID 28628672)
- [INS protein co-treated with Dexamethasone co-treated with 1-Methyl-3-isobutylxanthine co-treated with Indomethacin co-treated with bisphenol S] results in decreased expression of CARD6 mRNA (PMID 28628672)
- [INS protein co-treated with Dexamethasone co-treated with 1-Methyl-3-isobutylxanthine co-treated with Indomethacin co-treated with bisphenol A] results in decreased expression of CARS1 mRNA (PMID 28628672)
- [INS protein co-treated with Dexamethasone co-treated with 1-Methyl-3-isobutylxanthine co-treated with Indomethacin co-treated with bisphenol F] results in decreased expression of CARS1 mRNA (PMID 28628672)
- [INS protein co-treated with Dexamethasone co-treated with 1-Methyl-3-isobutylxanthine co-treated with Indomethacin co-treated with bisphenol A] results in decreased expression of CARS2 mRNA (PMID 28628672)
- [INS protein co-treated with Dexamethasone co-treated with 1-Methyl-3-isobutylxanthine co-treated with Indomethacin co-treated with bisphenol S] results in increased expression of CASC15 mRNA (PMID 28628672)
- [INS protein co-treated with Dexamethasone co-treated with 1-Methyl-3-isobutylxanthine co-treated with Indomethacin co-treated with bisphenol A] results in increased expression of CASP3 mRNA (PMID 28628672)
- [INS protein co-treated with Dexamethasone co-treated with 1-Methyl-3-isobutylxanthine co-treated with Indomethacin co-treated with bisphenol A] results in increased expression of CASP6 mRNA (PMID 28628672)
- [INS protein co-treated with Dexamethasone co-treated with 1-Methyl-3-isobutylxanthine co-treated with Indomethacin co-treated with bisphenol F] results in increased expression of CASP7 mRNA (PMID 28628672)
- [INS protein co-treated with Dexamethasone co-treated with 1-Methyl-3-isobutylxanthine co-treated with Indomethacin co-treated with bisphenol S] results in decreased expression of CAT mRNA (PMID 28628672)
- [INS protein co-treated with Dexamethasone co-treated with 1-Methyl-3-isobutylxanthine co-treated with Indomethacin co-treated with bisphenol F] results in decreased expression of CAV2 mRNA (PMID 28628672)
- [INS protein co-treated with Dexamethasone co-treated with 1-Methyl-3-isobutylxanthine co-treated with Indomethacin co-treated with bisphenol A] results in decreased expression of CAVIN2 mRNA (PMID 28628672)
- [INS protein co-treated with Dexamethasone co-treated with 1-Methyl-3-isobutylxanthine co-treated with Indomethacin co-treated with bisphenol A] results in increased expression of CBARP mRNA (PMID 28628672)
- [INS protein co-treated with Dexamethasone co-treated with 1-Methyl-3-isobutylxanthine co-treated with Indomethacin co-treated with bisphenol F] results in decreased expression of CBX1 mRNA (PMID 28628672)
- [INS protein co-treated with Dexamethasone co-treated with 1-Methyl-3-isobutylxanthine co-treated with Indomethacin co-treated with bisphenol S] results in decreased expression of CBX1 mRNA (PMID 28628672)
- [INS protein co-treated with Dexamethasone co-treated with 1-Methyl-3-isobutylxanthine co-treated with Indomethacin co-treated with bisphenol A] results in increased expression of CBX7 mRNA (PMID 28628672)
- [INS protein co-treated with Dexamethasone co-treated with 1-Methyl-3-isobutylxanthine co-treated with Indomethacin co-treated with bisphenol F] results in increased expression of CBX8 mRNA (PMID 28628672)
- [INS protein co-treated with Dexamethasone co-treated with 1-Methyl-3-isobutylxanthine co-treated with Indomethacin co-treated with bisphenol F] results in increased expression of CC2D1A mRNA (PMID 28628672)
- [INS protein co-treated with Dexamethasone co-treated with 1-Methyl-3-isobutylxanthine co-treated with Indomethacin co-treated with bisphenol A] results in increased expression of CCDC107 mRNA (PMID 28628672)
- [INS protein co-treated with Dexamethasone co-treated with 1-Methyl-3-isobutylxanthine co-treated with Indomethacin co-treated with bisphenol S] results in increased expression of CCDC107 mRNA (PMID 28628672)
- [INS protein co-treated with Dexamethasone co-treated with 1-Methyl-3-isobutylxanthine co-treated with Indomethacin co-treated with bisphenol A] results in increased expression of CCDC117 mRNA (PMID 28628672)
- [INS protein co-treated with Dexamethasone co-treated with 1-Methyl-3-isobutylxanthine co-treated with Indomethacin co-treated with bisphenol F] results in increased expression of CCDC120 mRNA (PMID 28628672)
- [INS protein co-treated with Dexamethasone co-treated with 1-Methyl-3-isobutylxanthine co-treated with Indomethacin co-treated with bisphenol A] results in increased expression of CCDC121 mRNA (PMID 28628672)
- [INS protein co-treated with Dexamethasone co-treated with 1-Methyl-3-isobutylxanthine co-treated with Indomethacin co-treated with bisphenol A] results in increased expression of CCDC127 mRNA (PMID 28628672)
- [INS protein co-treated with Dexamethasone co-treated with 1-Methyl-3-isobutylxanthine co-treated with Indomethacin co-treated with bisphenol F] results in increased expression of CCDC127 mRNA (PMID 28628672)
- [INS protein co-treated with Dexamethasone co-treated with 1-Methyl-3-isobutylxanthine co-treated with Indomethacin co-treated with bisphenol S] results in decreased expression of CCDC136 mRNA (PMID 28628672)
- [INS protein co-treated with Dexamethasone co-treated with 1-Methyl-3-isobutylxanthine co-treated with Indomethacin co-treated with bisphenol S] results in decreased expression of CCDC137 mRNA (PMID 28628672)
- [INS protein co-treated with Dexamethasone co-treated with 1-Methyl-3-isobutylxanthine co-treated with Indomethacin co-treated with bisphenol A] results in decreased expression of CCDC144BP mRNA (PMID 28628672)
- [INS protein co-treated with Dexamethasone co-treated with 1-Methyl-3-isobutylxanthine co-treated with Indomethacin co-treated with bisphenol S] results in decreased expression of CCDC146 mRNA (PMID 28628672)
- [INS protein co-treated with Dexamethasone co-treated with 1-Methyl-3-isobutylxanthine co-treated with Indomethacin co-treated with bisphenol F] results in increased expression of CCDC167 mRNA (PMID 28628672)
- [INS protein co-treated with Dexamethasone co-treated with 1-Methyl-3-isobutylxanthine co-treated with Indomethacin co-treated with bisphenol A] results in increased expression of CCDC177 mRNA (PMID 28628672)
- [INS protein co-treated with Dexamethasone co-treated with 1-Methyl-3-isobutylxanthine co-treated with Indomethacin co-treated with bisphenol F] results in increased expression of CCDC177 mRNA (PMID 28628672)
- [INS protein co-treated with Dexamethasone co-treated with 1-Methyl-3-isobutylxanthine co-treated with Indomethacin co-treated with bisphenol S] results in increased expression of CCDC177 mRNA (PMID 28628672)
- [INS protein co-treated with Dexamethasone co-treated with 1-Methyl-3-isobutylxanthine co-treated with Indomethacin] results in increased expression of CCDC192 mRNA (PMID 28628672)
- [INS protein co-treated with Dexamethasone co-treated with 1-Methyl-3-isobutylxanthine co-treated with Indomethacin co-treated with bisphenol A] results in increased expression of CCDC28B mRNA (PMID 28628672)
- [INS protein co-treated with Dexamethasone co-treated with 1-Methyl-3-isobutylxanthine co-treated with Indomethacin co-treated with bisphenol F] results in decreased expression of CCDC47 mRNA (PMID 28628672)
- [INS protein co-treated with Dexamethasone co-treated with 1-Methyl-3-isobutylxanthine co-treated with Indomethacin co-treated with bisphenol S] results in decreased expression of CCDC47 mRNA (PMID 28628672)
- [INS protein co-treated with Dexamethasone co-treated with 1-Methyl-3-isobutylxanthine co-treated with Indomethacin co-treated with bisphenol F] results in increased expression of CCDC59 mRNA (PMID 28628672)
- [INS protein co-treated with Dexamethasone co-treated with 1-Methyl-3-isobutylxanthine co-treated with Indomethacin co-treated with bisphenol S] results in decreased expression of CCDC61 mRNA (PMID 28628672)
- [INS protein co-treated with Dexamethasone co-treated with 1-Methyl-3-isobutylxanthine co-treated with Indomethacin co-treated with bisphenol A] results in increased expression of CCDC69 mRNA (PMID 28628672)
- [INS protein co-treated with Dexamethasone co-treated with 1-Methyl-3-isobutylxanthine co-treated with Indomethacin] results in increased expression of CCDC69 mRNA (PMID 28628672)
- [INS protein co-treated with Dexamethasone co-treated with 1-Methyl-3-isobutylxanthine co-treated with Indomethacin co-treated with bisphenol S] results in increased expression of CCDC71L mRNA (PMID 28628672)
- [INS protein co-treated with Dexamethasone co-treated with 1-Methyl-3-isobutylxanthine co-treated with Indomethacin co-treated with bisphenol A] results in increased expression of CCDC77 mRNA (PMID 28628672)
- [INS protein co-treated with Dexamethasone co-treated with 1-Methyl-3-isobutylxanthine co-treated with Indomethacin co-treated with bisphenol A] results in increased expression of CCDC85A mRNA (PMID 28628672)
- [INS protein co-treated with Dexamethasone co-treated with 1-Methyl-3-isobutylxanthine co-treated with Indomethacin co-treated with bisphenol F] results in increased expression of CCDC85A mRNA (PMID 28628672)
- [INS protein co-treated with Dexamethasone co-treated with 1-Methyl-3-isobutylxanthine co-treated with Indomethacin co-treated with bisphenol S] results in decreased expression of CCDC88C mRNA (PMID 28628672)
- [INS protein co-treated with Dexamethasone co-treated with 1-Methyl-3-isobutylxanthine co-treated with Indomethacin co-treated with bisphenol S] results in decreased expression of CCL13 mRNA (PMID 28628672)
- [Dexamethasone co-treated with 8-Bromo Cyclic Adenosine Monophosphate co-treated with 1-Methyl-3-isobutylxanthine] results in decreased expression of CCL2 mRNA (PMID 16997883)
- [INS protein co-treated with Dexamethasone co-treated with 1-Methyl-3-isobutylxanthine co-treated with Indomethacin co-treated with bisphenol S] results in decreased expression of CCL2 mRNA (PMID 28628672)
- [INS protein co-treated with Dexamethasone co-treated with 1-Methyl-3-isobutylxanthine co-treated with Indomethacin co-treated with bisphenol A] results in decreased expression of CCN3 mRNA (PMID 28628672)
- [INS protein co-treated with Dexamethasone co-treated with 1-Methyl-3-isobutylxanthine co-treated with Indomethacin] results in decreased expression of CCN3 mRNA (PMID 28628672)
- [INS protein co-treated with Dexamethasone co-treated with 1-Methyl-3-isobutylxanthine co-treated with Indomethacin co-treated with bisphenol A] results in decreased expression of CCNA2 mRNA (PMID 28628672)
- [INS protein co-treated with Dexamethasone co-treated with 1-Methyl-3-isobutylxanthine co-treated with Indomethacin co-treated with bisphenol A] results in decreased expression of CCNB2 mRNA (PMID 28628672)
- [INS protein co-treated with Dexamethasone co-treated with 1-Methyl-3-isobutylxanthine co-treated with Indomethacin co-treated with bisphenol F] results in decreased expression of CCNC mRNA (PMID 28628672)
- [INS protein co-treated with Dexamethasone co-treated with 1-Methyl-3-isobutylxanthine co-treated with Indomethacin co-treated with bisphenol A] results in increased expression of CCND2 mRNA (PMID 28628672)
- [INS protein co-treated with Dexamethasone co-treated with 1-Methyl-3-isobutylxanthine co-treated with Indomethacin co-treated with bisphenol A] results in decreased expression of CCNI mRNA (PMID 28628672)
- [INS protein co-treated with Dexamethasone co-treated with 1-Methyl-3-isobutylxanthine co-treated with Indomethacin co-treated with bisphenol F] results in decreased expression of CCNI mRNA (PMID 28628672)
- [INS protein co-treated with Dexamethasone co-treated with 1-Methyl-3-isobutylxanthine co-treated with Indomethacin co-treated with bisphenol S] results in decreased expression of CCNI mRNA (PMID 28628672)
- [INS protein co-treated with Dexamethasone co-treated with 1-Methyl-3-isobutylxanthine co-treated with Indomethacin co-treated with bisphenol S] results in increased expression of CCNJ mRNA (PMID 28628672)
- [INS protein co-treated with Dexamethasone co-treated with 1-Methyl-3-isobutylxanthine co-treated with Indomethacin co-treated with bisphenol F] results in decreased expression of CCNL2 mRNA (PMID 28628672)
- [INS protein co-treated with Dexamethasone co-treated with 1-Methyl-3-isobutylxanthine co-treated with Indomethacin co-treated with bisphenol S] results in decreased expression of CCNL2 mRNA (PMID 28628672)
- [INS protein co-treated with Dexamethasone co-treated with 1-Methyl-3-isobutylxanthine co-treated with Indomethacin co-treated with bisphenol A] results in increased expression of CCR7 mRNA (PMID 28628672)
- [INS protein co-treated with Dexamethasone co-treated with 1-Methyl-3-isobutylxanthine co-treated with Indomethacin co-treated with bisphenol F] results in decreased expression of CCT4 mRNA (PMID 28628672)
- [INS protein co-treated with Dexamethasone co-treated with 1-Methyl-3-isobutylxanthine co-treated with Indomethacin co-treated with bisphenol A] results in decreased expression of CD163 mRNA (PMID 28628672)
- [INS protein co-treated with Dexamethasone co-treated with 1-Methyl-3-isobutylxanthine co-treated with Indomethacin co-treated with bisphenol F] results in decreased expression of CD163 mRNA (PMID 28628672)
- [INS protein co-treated with Dexamethasone co-treated with 1-Methyl-3-isobutylxanthine co-treated with Indomethacin co-treated with bisphenol A] results in increased expression of CD2BP2 mRNA (PMID 28628672)
- [INS protein co-treated with Dexamethasone co-treated with 1-Methyl-3-isobutylxanthine co-treated with Indomethacin co-treated with bisphenol F] results in increased expression of CD2BP2 mRNA (PMID 28628672)
- [INS protein co-treated with Dexamethasone co-treated with 1-Methyl-3-isobutylxanthine co-treated with Indomethacin co-treated with bisphenol A] results in increased expression of CD302 mRNA (PMID 28628672)
- [INS protein co-treated with Dexamethasone co-treated with 1-Methyl-3-isobutylxanthine co-treated with Indomethacin co-treated with bisphenol F] results in increased expression of CD302 mRNA (PMID 28628672)
- [INS protein co-treated with Dexamethasone co-treated with 1-Methyl-3-isobutylxanthine co-treated with Indomethacin] results in increased expression of CD302 mRNA (PMID 28628672)
- [INS protein co-treated with Dexamethasone co-treated with 1-Methyl-3-isobutylxanthine co-treated with Indomethacin co-treated with bisphenol A] results in increased expression of CD40 mRNA (PMID 28628672)
- [INS protein co-treated with Dexamethasone co-treated with 1-Methyl-3-isobutylxanthine co-treated with Indomethacin co-treated with bisphenol S] results in increased expression of CD55 mRNA (PMID 28628672)
- [INS protein co-treated with Dexamethasone co-treated with 1-Methyl-3-isobutylxanthine co-treated with Indomethacin co-treated with bisphenol S] results in decreased expression of CD59 mRNA (PMID 28628672)
- [INS protein co-treated with Dexamethasone co-treated with 1-Methyl-3-isobutylxanthine co-treated with Indomethacin co-treated with bisphenol F] results in increased expression of CD81 mRNA (PMID 28628672)
- [INS protein co-treated with Dexamethasone co-treated with 1-Methyl-3-isobutylxanthine co-treated with Indomethacin co-treated with bisphenol A] results in increased expression of CD83 mRNA (PMID 28628672)
- [INS protein co-treated with Dexamethasone co-treated with 1-Methyl-3-isobutylxanthine co-treated with Indomethacin co-treated with bisphenol A] results in decreased expression of CD9 mRNA (PMID 28628672)
- [INS protein co-treated with Dexamethasone co-treated with 1-Methyl-3-isobutylxanthine co-treated with Indomethacin co-treated with bisphenol F] results in decreased expression of CD9 mRNA (PMID 28628672)
- [INS protein co-treated with Dexamethasone co-treated with 1-Methyl-3-isobutylxanthine co-treated with Indomethacin] results in decreased expression of CD9 mRNA (PMID 28628672)
- [INS protein co-treated with Dexamethasone co-treated with 1-Methyl-3-isobutylxanthine co-treated with Indomethacin co-treated with bisphenol A] results in increased expression of CD99 mRNA (PMID 28628672)
- [INS protein co-treated with Dexamethasone co-treated with 1-Methyl-3-isobutylxanthine co-treated with Indomethacin co-treated with bisphenol F] affects the expression of CD99 mRNA (PMID 28628672)
- [INS protein co-treated with Dexamethasone co-treated with 1-Methyl-3-isobutylxanthine co-treated with Indomethacin co-treated with bisphenol A] results in decreased expression of CDC34 mRNA (PMID 28628672)
- [INS protein co-treated with Dexamethasone co-treated with 1-Methyl-3-isobutylxanthine co-treated with Indomethacin co-treated with bisphenol F] results in decreased expression of CDC34 mRNA (PMID 28628672)
- [INS protein co-treated with Dexamethasone co-treated with 1-Methyl-3-isobutylxanthine co-treated with Indomethacin co-treated with bisphenol S] results in decreased expression of CDC34 mRNA (PMID 28628672)
- [INS protein co-treated with Dexamethasone co-treated with 1-Methyl-3-isobutylxanthine co-treated with Indomethacin co-treated with bisphenol A] results in increased expression of CDC37L1 mRNA (PMID 28628672)
- [INS protein co-treated with Dexamethasone co-treated with 1-Methyl-3-isobutylxanthine co-treated with Indomethacin co-treated with bisphenol S] results in decreased expression of CDC40 mRNA (PMID 28628672)
- [INS protein co-treated with Dexamethasone co-treated with 1-Methyl-3-isobutylxanthine co-treated with Indomethacin co-treated with bisphenol F] results in increased expression of CDC42BPB mRNA (PMID 28628672)
- [INS protein co-treated with Dexamethasone co-treated with 1-Methyl-3-isobutylxanthine co-treated with Indomethacin co-treated with bisphenol S] results in decreased expression of CDC42EP2 mRNA (PMID 28628672)
- [INS protein co-treated with Dexamethasone co-treated with 1-Methyl-3-isobutylxanthine co-treated with Indomethacin co-treated with bisphenol A] results in increased expression of CDC42EP4 mRNA (PMID 28628672)
